Reaction: 1-(5Z,8Z,11Z,14Z,17Z)-Eicosapentaenoyl-sn-glycerol-3-phosphate + (9Z)-octadecenoyl-CoA = 1-5,8,11,14,17-eicosapentaenoyl-2-9-octadecenoyl-sn-glycerol-3-phosphate + CoA
Not balanced or not checked.
Compounds:
- 1-(5Z,8Z,11Z,14Z,17Z)-Eicosapentaenoyl-sn-glycerol-3-phosphate (MNXM1091660; biggM:1eicos58111417eg3p)
- (9Z)-octadecenoyl-CoA (MNXM1364155; chebi:57387), C39H64N7O17P3S, charge -4, SMILES CCCCCCCC/C=C\CCCCCCCC(=O)SCCNC(=O)CCNC(=O)[C@H](O)C(C)(C)COP(=O)([O-])OP(=O)([O-])OC[C@H]1O[C@@H](N2C=NC3=C2N=CN=C3N)[C@H](O)[C@@H]1OP(=O)([O-])[O-]
- 1-5,8,11,14,17-eicosapentaenoyl-2-9-octadecenoyl-sn-glycerol-3-phosphate (MNXM1093576; biggM:pa205n31819Z)
- CoA (MNXM727276; chebi:57287), C21H32N7O16P3S, charge -4, SMILES CC(C)(COP(=O)([O-])OP(=O)([O-])OC[C@H]1O[C@@H](N2C=NC3=C2N=CN=C3N)[C@H](O)[C@@H]1OP(=O)([O-])[O-])[C@@H](O)C(=O)NCCC(=O)NCCS

The same reaction in each source database:
- BiGG: Coenzyme A + 1-5,8,11,14,17-eicosapentaenoyl-2-9-octadecenoyl-sn-glycerol-3-phosphate = Octadecenoyl-CoA (n-C18:1CoA) + 1-(5Z,8Z,11Z,14Z,17Z)-Eicosapentaenoyl-sn-glycerol-3-phosphate

Names: 1-5,8,11,14,17-Icosapentaenoyl-sn-glycerol-3-phosphate O-acyltransferase (C18:1(9Z)) (CoA Substrate)

Source identifiers: BiGG AGPATCOA_EPA_OLE_c
MetaNetX MNXR154468
